perfluorobutyric acid
Danio rerio, Comparative Toxicogenomics Database, MeSH C033094

Perfluorobutyric acid results in decreased expression of mRNA:
- becn1, map1lc3b, rab7a (PMID 37806615)

Perfluorobutyric acid results in increased expression of mRNA:
- il1b, il6, tnfa (PMID 37806615)

Perfluorobutyric acid affects the expression of mRNA:
- atg3, atg7 (PMID 37806615)

Interactions in context:
- [perfluorooctanoic acid co-treated with perfluorobutyric acid co-treated with perfluorotetradecanoic acid] results in increased expression of CDKN1A protein (PMID 37806615)
- [perfluorooctanoic acid co-treated with perfluorobutyric acid co-treated with perfluorotetradecanoic acid] results in decreased expression of MAP1LC3B protein (PMID 37806615)
- [perfluorooctanoic acid co-treated with perfluorobutyric acid co-treated with perfluorotetradecanoic acid] results in increased expression of MAP1LC3B protein (PMID 37806615)
- [perfluorooctanoic acid co-treated with perfluorobutyric acid co-treated with perfluorotetradecanoic acid] results in decreased expression of RAB7 protein (PMID 37806615)
- [perfluorooctanoic acid co-treated with perfluorobutyric acid co-treated with perfluorotetradecanoic acid] results in increased expression of SERPINE1 protein (PMID 37806615)
- [perfluorooctanoic acid co-treated with perfluorobutyric acid co-treated with perfluorotetradecanoic acid] results in decreased expression of SQSTM1 protein (PMID 37806615)

Effects on cell and tissue processes:
- perfluorobutyric acid results in increased lipid droplet formation, in Liver, Cell Line (PMID 27917506)
- perfluorobutyric acid affects metabolic process, in Liver, Cell Line (PMID 27917506)
- [perfluorooctanoic acid co-treated with perfluorobutyric acid co-treated with perfluorotetradecanoic acid] results in increased negative regulation of autophagy, in Liver (PMID 37806615)
